Reaction: Glutathione episulfonium ion + 2 bromide = glutathione + 1,2-dibromoethane
Mass and charge balanced.

The same reaction in each source database:
- KEGG: 1,2-Dibromoethane + Glutathione + H+ <=> Glutathione episulfonium ion + 2 Hydrobromic acid
- ModelSEED: GSH + 1,2-Dibromoethane = H+ + 2 HBr + Glutathione episulfonium ion
- VMH: Reduced glutathione + 1,2-Dibromoethane => 2 h + 2 Hydrobromic Acid + Glutathione episulfonium ion

Names: 1,2-dibromoethane:glutathione ethylenetransferase (episulfonium-forming); 1,2-Dibromoethane:glutathione R-transferase; 1,2-dibromoethane:glutathione ethylenetransferase; R07113; rxn932_v; rxn932_r; rxn932_p; rxn932_m; glutathione transferase
EC numbers: 2.5.1.18 (glutathione transferase)
Source identifiers: KEGG R07113, ModelSEED rxn04916, ModelSEED rxn32141, ModelSEED rxn32144, ModelSEED rxn32147, ModelSEED rxn32152, VMH HMR_7103
MetaNetX MNXR110821
